# NrdR regulon

Organism: Streptococcus mitis B6
Source: RegPrecise 3
Regulator type: Transcription factor
Regulation mode: repressor
Size: 7 genes in 2 operons
Method: comparative genomics reconstruction; positions are relative to the first gene's start codon

Regulated operons:
- nrdD-SDEG_2077-SAG2083-nrdG. Sites: AATCAATATCTTGTGT at -110 (score 5.4); CCACAAGATATTGATT at -69 (score 5.3). Genes: nrdD (smi_1912): Ribonucleotide reductase of class III (anaerobic), large subunit (EC 1.17.4.2); SDEG_2077 (smi_1911): Conserved hypothetical protein; SAG2083 (smi_1910): Predicted acetyltransferase (EC 2.3.1.-); nrdG (smi_1909): Ribonucleotide reductase of class III (anaerobic), activating protein (EC 1.97.1.4).
- ndrH-nrdE-nrdF. Sites: ACACAGGATATAGTTT at -188 (score 4.8); ACACTACATATTGTGT at -126 (score 5.4). Genes: ndrH (smi_1044): Glutaredoxin-like protein NrdH; nrdE (smi_1043): Ribonucleotide reductase of class Ib (aerobic), alpha subunit (EC 1.17.4.1); nrdF (smi_1042): Ribonucleotide reductase of class Ib (aerobic), beta subunit (EC 1.17.4.1).

Biological process: Deoxyribonucleotide biosynthesis
Effector: Deoxyribonucleotides
Regulator family: NrdR
Regulator locus tag: smi_0582
Regulog: NrdR - Streptococcaceae
